Possible Homo sapiens genes, matched automatically to the figure's text: TRPV1, SCN10A, KCND2, KCNK2, STAT3
Possible Mus musculus genes, matched automatically to the figure's text: Trpv1, Scn10a, Kcnd2, Kcnk2, Stat3

Caption: Further implications of G-/GM-CSF-induced JAK-STAT signaling in peripheral sensory neurons. G-/GM-CSF induces nuclear translocation of STAT3 and promotes the transcription of genes encoding TRPV1 (Trpv1), Nav1.8 (Scn10a), Kv4.2 (kcnd2), TREK-1 (kcnk2) and possibly other pain-related genes via the JAK-STAT pathway
Paper: Hematopoietic colony-stimulating factors: new players in tumor–nerve interactions. Sebastian Stösser, et al. J Mol Med. 2011 Apr;89(4):321-329. PMC3055988, F2
Pathway figure: Further implications of G-/GM-CSF-induced JAK-STAT signaling in peripheral sensory neurons
